MNXR146485: Alpha-2,8-sialyltransferase 8E

Reaction: CMP + 3',8'-LD1 = CMP-N-acetyl-beta-neuraminate + Alpha-N-acetylneuraminosyl-(2->3)-beta-D-galactosyl-(1->4)-N-acetyl-beta-D-glucosaminyl-(1->3)-beta-D-galactosyl-(1->4)-beta-D-glucosylceramide(1-)
Not balanced or not checked.
EC numbers: 2.4.99.8 (Transferred entry: 2.4.3.8)

The same reaction in each source database:
- BiGG ST8SIA56g_cho (Alpha-2,8-sialyltransferase 8E): H+ + CMP C9H12N3O8P + 3',8'-LD1 = CMP-N-acetylneuraminate + Alpha-N-acetylneuraminosyl-(2->3)-beta-D-galactosyl-(1->4)-N-acetyl-beta-D-glucosaminyl-(1->3)-beta-D-galactosyl-(1->4)-beta-D-glucosylceramide(1-)
